Hexose metabolism in Nicotiana tabacum (Common tobacco)

Class: Carbohydrate metabolism

Member: Hexokinase-1, gene HXK1, UniProt Q9SEK2, EC 2.7.1.1
  a D-hexose + ATP => a D-hexose 6-phosphate + ADP + H(+) [RHEA:22740]
  D-fructose + ATP => D-fructose 6-phosphate + ADP + H(+) [RHEA:16125]
  D-glucose + ATP => D-glucose 6-phosphate + ADP + H(+) [RHEA:17825]
  Location: Plastid, chloroplast outer membrane; Single-pass membrane protein
  Evidence for the pathway: by similarity
Member: Hexokinase-2, chloroplastic, gene HXK2, UniProt Q6Q8A5, EC 2.7.1.1
  a D-hexose + ATP => a D-hexose 6-phosphate + ADP + H(+) [RHEA:22740] PMID:15670855
  D-fructose + ATP => D-fructose 6-phosphate + ADP + H(+) [RHEA:16125] PMID:15670855
  D-glucose + ATP => D-glucose 6-phosphate + ADP + H(+) [RHEA:17825] PMID:15670855
  Location: Plastid, chloroplast stroma
  Evidence for the pathway: curator inference (PMID:15670855)
